A compound

Properties
Formula: C21H19NO6
Exact mass: 381.1212
Mol weight: 381.38

Reactions
ATP + 3-Dimethylallyl-4-hydroxybenzoate + 3-Amino-4,7-dihydroxycoumarin <=> AMP + Diphosphate + this compound (R10453, EC 6.3.1.15)
S-Adenosyl-L-methionine + this compound <=> S-Adenosyl-L-homocysteine + Novobiocic acid (R10454, EC 2.1.1.284)

Pathways
Novobiocin biosynthesis (map00401)
Metabolic pathways (map01100)
Biosynthesis of secondary metabolites (map01110)

The compound described above: 8-Demethylnovobiocic acid
KEGG compound C20629

Cross-references
PubChem: 172232353
